Pathway: urea degradation
Organism: Variovorax paradoxus (strain S110)

Class: Nitrogen metabolism

Sub-pathway: CO(2) and NH(3) from urea (urease route)
Step 1 of 1: Urease subunit gamma, gene ureA (Vapar_4240), UniProt C5CXZ7, EC 3.5.1.5
  urea + 2 H2O + H(+) = hydrogencarbonate + 2 NH4(+) [RHEA:20557]
  Location: Cytoplasm
  Evidence for the pathway: by sequence model
Step 1 of 1: Urease subunit beta, gene ureB (Vapar_4242), UniProt C5CXZ9, EC 3.5.1.5
  urea + 2 H2O + H(+) = hydrogencarbonate + 2 NH4(+) [RHEA:20557]
  Location: Cytoplasm
  Evidence for the pathway: by sequence model
Step 1 of 1: Urease subunit alpha, gene ureC (Vapar_4243), UniProt C5CY00, EC 3.5.1.5
  urea + 2 H2O + H(+) = hydrogencarbonate + 2 NH4(+) [RHEA:20557]
  Cofactors: Ni cation
  Location: Cytoplasm
  Evidence for the pathway: by sequence model
